A logical model


Species
- EGFR_stimulus: levels 0-1; fixed. Model input  VARIABLE: any stimulus able to induce EGFR activation
- FGFR3_stimulus: levels 0-1; fixed. Model input  VARIABLE: any stimulus able to induce FGFR3 activation
- TGFBR_stimulus: levels 0-1; fixed. Model input  VARIABLE: any stimulus able to induce TGFBR activation
- DNA_damage: levels 0-1; fixed. Model input  VARIABLE: DNA damaging agents/therapies action  ATM autophosphorylates itself at serine 1981 in response to DNA damage and some other cellular stresses. PMID:18235226
- Apoptosis: levels 0-1. Phenotype  VARIABLE: apoptosis enablement  Modelling hypotheses: apoptosis is supposed to be enabled when at least a pro-apoptotic component is activated (p53, FOXO3) and no anti-apoptotic components are activated (ERK, BCL2).  FOXO3a promotes apoptosis through activation of PUMA. PMID:20978166  In response to genotoxic stress such as DNA damage, PUMA is transactivated by p53 (leading to apoptosis). PMID:19641508  Caspase 9 is efficiently phosphorylated on Thr125 by ERK in vitro, suggesting that it is targeted directly by ERK in vivo. This is one of the ways ERK plays its anti-apoptotic role.
- Growth_Arrest: levels 0-1. Phenotype  VARIABLE: growth arrest enablement  Cell growth arrest is induced through cyclin-dependent kinase inhibitor p21 WAF1/CIP1. PMID:8614832
- Proliferation: levels 0-1. Proliferation  VARIABLE: proliferation enablement  Proliferation is an output variable of the model.  Modelling hypotheses: proliferation is supposed to be enabled when both MYC and p70 are activated, and p21 (CDK inhibitor) is inactive  PDK1 is a PI3K target, leading to activation of p70 and subsequent cell growth. PMID:12040186  MYC contributes to E2F-induced cell cycle progression. PMID:11805123  Cell growth arrest is induced through cyclin-dependent kinase inhibitor p21 WAF1/CIP1. PMID:8614832
- ERK: levels 0-1. MAPK1 = mitogen-activated protein kinase 1 MAPK3 = mitogen-activated protein kinase 3  VARIABLE: ERK (any isoform) phosphorylation level  Once activated, Raf family members are capable of initiating the phosphorylation cascade, whereby Raf activates MEK, and MEK in turn activates ERK. PMID:17496910  Spry is induced by activated ERK, through phosphorylation on Tyr55. PMID:15173823  Caspase 9 is efficiently phosphorylated on Thr125 by ERK in vitro, suggesting that it is targeted directly by ERK in vivo. This is one of the ways ERK plays its anti-apoptotic role. PMID:12792650  MSK1 and MSK2 are p
- p38: levels 0-1. MAPK11 = mitogen-activated protein kinase 11 MAPK12 = mitogen-activated protein kinase 12 MAPK13 = mitogen-activated protein kinase 13 MAPK14 = mitogen-activated protein kinase 14  VARIABLE: p38 (any isoform) phosphorylation level  p38 and JNK are activated after expression of GADD45, following stress, through MTK1. Expression of GADD45 genes in mammalian cells strongly activates co-expressed MTK1, as well as p38 and JNK, the MAPKs downstream of MTK1. TAO kinases are MAP3Ks that function upstream of p38 and JNK. Activated p38 phosphorylates p53 at several residues, including Ser33, and thereby
- JNK: levels 0-1. MAPK8 = mitogen-activated protein kinase 8 MAPK9 = mitogen-activated protein kinase 9 MAPK10 = mitogen-activated protein kinase 10  VARIABLE: JNK (any isoform) phosphorylation level  p38 and JNK are activated after expression of GADD45, following stress, through MTK1. Expression of GADD45 genes in mammalian cells strongly activates co-expressed MTK1, as well as p38 and JNK, the MAPKs downstream of MTK1. TAO kinases are MAP3Ks that function upstream of p38 and JNK. PMID:21614932  DUSP1 preferentially inactivates JNK and p38. PMID:19436832  JNK phosphorylates MST1 at serine 82, which leads to th
- p53: levels 0-1. TP53 = tumor protein p53  VARIABLE: p53 phosphorylation level  ATM phosphorylates p53 at ser15 and stabilize it. PMID:15140942  Activated p38 phosphorylates p53 at several residues, including Ser33, and thereby increases the transcriptional activity of p53. Activated p53 then induces apoptosis in cells that have suffered extensive DNA damage. When the intensity of the damage is moderate, however, the cell can repair the damage and escape apoptotic cell death by down-regulating p38-p53 signaling. Under these conditions, p53-induced Wip1 phosphatase interacts with activated p38 and selectively d
- p21: levels 0-1. CDKN1A = cyclin-dependent kinase inhibitor 1A (p21, Cip1)  VARIABLE: p21 activation level  p21 is a direct substrate of AKT and this may regulate the subcellular localisation of p21. Phosphorylation of p21 by AKT correlated with its exit from the nucleus and with increased cell cycle progression. PMID:11882383  p21 is transcriptionally induced by the p53 protein. p21 is a CDK inhibitor. PMID:17158541  Cell growth arrest is induced through cyclin-dependent kinase inhibitor p21 WAF1/CIP1. PMID:8614832
- TGFBR: levels 0-1. TGFBR1 = transforming growth factor, beta receptor 1 TGFBR2 = transforming growth factor, beta receptor II (70/80kDa) TGFBR3 = transforming growth factor, beta receptor III  VARIABLE: TGFBR activation level  Smad-dependent gene expression can provoke p38 activation in response to TGFbeta. PMID:21614932  TGF-beta-induced ShcA phosphorylation induces ShcA association with Grb2 and Sos, thereby initiating the well-characterised pathway linking receptor tyrosine kinases with Erk MAP kinases. PMID:17673906
- EGFR: levels 0-1. EGFR = epidermal growth factor receptor  VARIABLE: EGFR activation level  The ubiquitin ligase Cbl interacts with EGFR directly and indirectly through Grb2, promoting ubiquitination and degradation of EGFR PMID:15567848  Spry is induced by activated ERK. It positively regulates EGFR signalling by sequestering Cbl (positive feedback in the model, from Spry to EGFR), whereas it negatively regulates FGFR signalling by sequestering Grb2 from FSR2 (negative feedback in the model, from Spry to FSR2). PMID:15173823  PKC may cause phosphorylation of EGFR, leading to a decrease in its activity. PMID:63
- FGFR3: levels 0-1. FGFR3 = fibroblast growth factor receptor 3  VARIABLE: FGFR3 activation level  Grb2, bound to Cbl, does not interact directly with FGFR but, rather, binds to tyrosine-phosphorylated FRS2, promoting ubiquitination and degradation of FRS2 and FGFR PMID:15567848  FGF stimulation leads to phosphorylation of Shp2 on a tyrosine residue that forms a complex with an additional molecule of Grb2. Grb2/Sos complexes are thus recruited directly and indirectly via Shp2 upon tyrosine phosphorylation of FRS2a in response to growth factor stimulation. PMID:11447289  Binding of FGF to FGFR leads to tyrosine ph
- ATM: levels 0-1. ATM = ataxia telangiectasia mutated  VARIABLE: ATM phosphorylation level  ATM autophosphorylates itself at serine 1981 in response to DNA damage and some other cellular stresses. PMID:18235226  Ataxia telangiectasia mutated (ATM) is activated in response to DNA damage and directly phosphorylates TAOK. PMID:18855897  ATM phosphorylates p53 at ser15 and stabilize it. PMID:15140942
- TAOK: levels 0-1. TAOK1 = TAO kinase 1 TAOK2 = TAO kinase 2 TAOK3 = TAO kinase 3  VARIABLE: TAOK (any isoform) phosphorylation level  Ataxia telangiectasia mutated (ATM) is activated in response to DNA damage and directly phosphorylates TAOK. PMID:18855897  TAO kinases are MAP3Ks that function upstream of p38 and JNK. PMID:21614932
- MAX: levels 0-1. MAX = MYC associated factor X  VARIABLE: MAX phosphorylation level  MAX interacts with the transcription factor c-Myc, enabling c-Myc to trans-activate at least a subset of its target genes. MAX is phosphorylated (and activated) by p38, through complex formation. PMID:11274345
- GRB2: levels 0-1. GRB2 = growth factor receptor-bound protein 2  VARIABLE: GRB2 recruitment by activated RTKs  Grb2 is an adaptor protein, normally present in cytosol. It is recruited to the plasma membrane by activated RTKs. Sos is recruited from the cytosol to the plasma membrane as a result of its constitutive interaction with Grb2. It is in an autoinhibited state. PMID:17496910  The signaling pathways activated by FGFRs substantially overlap with those activated by EGFRs. Grb2 molecules recruit the nucleotide exchange factor SOS, leading to the activation of the Ras-MAPK signaling cascade. Grb2 recruits the
- FRS2: levels 0-1. FRS2 = fibroblast growth factor receptor substrate 2  VARIABLE: FRS2 phosphorylation level  FGF stimulation leads to phosphorylation of Shp2 on a tyrosine residue that forms a complex with an additional molecule of Grb2. Grb2/Sos complexes are thus recruited directly and indirectly via Shp2 upon tyrosine phosphorylation of FRS2a in response to growth factor stimulation. PMID:11447289  Spry is induced by activated ERK. It positively regulates EGFR signalling by sequestering Cbl (positive feedback in the model, from Spry to EGFR), whereas it negatively regulates FGFR signalling by sequestering G
- PI3K: levels 0-1. PIK3CA = phosphoinositide-3-kinase, catalytic, alpha polypeptide  VARIABLE: PI3K activation level  Grb2 recruits the docking protein Gab1, which is tyrosine phosphorylated by FGFR, leading to recruitment and activation of the PI3K-Akt cell survival pathway. EGF stimulates a cell survival pathway mediated by phosphoinositide 3-kinase (PI3K) and the protein kinase Akt by an indirect mechanism in which tyrosine phosphorylation of the docking protein Gab1 or ErbB3 by EGFR leads to recruitment and activation of PI3K. PMID:15567848  Recruitment and activation of PI 3-kinase by Gab1 results in a posi
- AP1: levels 0-1. AP-1  VARIABLE: AP-1 formation  AP-1 is a heterodimer comprised of bZIP transcription factors, typically c-Jun and JunD, along with members of the fos (usually c-Fos) and ATF (usually ATF2) families. All bZIP transcription factors contain leucine zippers that enable homo- and heterodimerisation, and AP-1 components are organised into Jun-Jun, Jun-Fos, or Jun-ATF dimers. PMID:11274345  AP-1 mediated gene expression inhibits ERK phosphorylation. PMID:18039929
- PPP2CA: levels 0-1. PPP2CA = protein phosphatase 2, catalytic subunit, alpha isozyme  VARIABLE: PPP2CA activation level  MEK is continuously dephosphorylated by PP2A (PPP2CA), whose activity is stimulated by p38: p38 activity increases the physical association between PP2A and MEK/ERK complex. PMID:18039929
- MEK1_2: levels 0-1. MAP2K1 = mitogen-activated protein kinase kinase 1 MAP2K2 = mitogen-activated protein kinase kinase 2  VARIABLE: MEK (any isoform) phosphorylation level  Once activated, Raf family members are capable of initiating the phosphorylation cascade, whereby Raf activates MEK, and MEK in turn activates ERK. PMID:17496910  MEK is continuously dephosphorylated by PP2A (PPP2CA), whose activity is stimulated by p38: p38 activity increases the physical association between PP2A and MEK/ERK complex. AP-1 mediated gene expression inhibits ERK phosphorylation. PMID:18039929
- DUSP1: levels 0-1. DUSP1 = dual specificity phosphatase 1  VARIABLE: DUSP1 gene expression level  DUSP1 is a CREB target gene. PMID:19815709  DUSP1 preferentially inactivates JNK and p38. PMID:19436832
- MYC: levels 0-1. MYC = v-myc myelocytomatosis viral oncogene homolog (avian)  VARIABLE: MYC activation level (implies gene expression)  Modelling hypotheses: MSK determines MYC gene expression, so it is always needed for MYC activation; MAX activates MYC protein; AKT inhibits GSK3B, which in turn inactivates MYC protein  Translocation of ERK into the nucleus activates the mitogen activated and stress-activated protein kinase 1 (MSK1), a histone H3 kinase that can relax chromatin, thus making it more transcriptionally accessible. This alteration in the chromatin state induces MYC, a gene that encodes the c-Myc
- AKT: levels 0-1. AKT1 = v-akt murine thymoma viral oncogene homolog 1 AKT2 = v-akt murine thymoma viral oncogene homolog 2 AKT3 = v-akt murine thymoma viral oncogene homolog 3  VARIABLE: AKT (any isoform) phosphorylation level  Grb2 recruits the docking protein Gab1, which is tyrosine phosphorylated by FGFR, leading to recruitment and activation of the PI3K-Akt cell survival pathway. EGF stimulates a cell survival pathway mediated by phosphoinositide 3-kinase (PI3K) and the protein kinase Akt by an indirect mechanism in which tyrosine phosphorylation of the docking protein Gab1 or ErbB3 by EGFR leads to recrui
- PLCG: levels 0-1. PLCG1 = phospholipase C, gamma 1 PLCG2 = phospholipase C, gamma 2 (phosphatidylinositol-specific)  VARIABLE: PLCG (any isoform) phosphorylation level  Binding of FGF to FGFR leads to tyrosine phosphorylation of PLCgamma. PMID:1656221  Tyrosine phosphorylation of PLC-gamma by EGF receptor leads to its activation. PMID:2472219  Recruitment to the membrane and tyrosine phosphorylation enhance the enzymatic activity of PLC-g, leading to the formation of two second messengers, diacylglycerol (DAG) and inositol 1,4,5-trisphosphate (IP3). IP3 releases Ca2+ from internal stores, which in turn acts in
- PKC: levels 0-1. PRKCA = protein kinase C, alpha PRKCB = protein kinase C, beta PRKCG = protein kinase C, gamma  VARIABLE: PKC (any isoform) enzymatic activity  Recruitment to the membrane and tyrosine phosphorylation enhance the enzymatic activity of PLC-g, leading to the formation of two second messengers, diacylglycerol (DAG) and inositol 1,4,5-trisphosphate (IP3). IP3 releases Ca2+ from internal stores, which in turn acts in concert with DAG to translocate protein kinase C (PKC) to the cell membrane and stimulate its enzymatic activity. PMID:15567848  PKC may cause phosphorylation of EGFR, leading to a dec
- GADD45: levels 0-1. GADD45A = growth arrest and DNA-damage-inducible, alpha GADD45B = growth arrest and DNA-damage-inducible, beta GADD45G = growth arrest and DNA-damage-inducible, gamma  VARIABLE: GADD45 gene (any isoform) expression level  The GADD45 gene is inducible by various environmental stresses. Smad-dependent gene expression can provoke p38 activation in response to TGFbeta. GADD45beta was identified as the TGFbeta-inducible gene whose expression activates the p38 pathway. Expression of GADD45 genes in mammalian cells strongly activates co-expressed MTK1, as well as p38 and JNK, the MAPKs downstream of
- ELK1: levels 0-1. ELK1 = ELK1, member of ETS oncogene family  VARIABLE: ELK1 phosphorylation level  The rapid and efficient phosphorylation of Elk1 by ERKs is enabled by a direct interaction between the two proteins. PMID:16393692  ELK1 is a nuclear p38 target. PMID:20506250  ELK1 is a nuclear JNK target. ELK1 induces c-fos expression. PMID:11274345
- FOS: levels 0-1. FOS = FBJ murine osteosarcoma viral oncogene homolog  VARIABLE: FOS phosphorylation level  Further observations: ELK1 or CREB are supposed to induce FOS gene expression, ERK or RSK are supposed to activate it  AP-1 is a heterodimer comprised of bZIP transcription factors, typically c-Jun and JunD, along with members of the fos (usually c-Fos) and ATF (usually ATF2) families. All bZIP transcription factors contain leucine zippers that enable homo- and heterodimerisation, and AP-1 components are organised into Jun-Jun, Jun-Fos, or Jun-ATF dimers. ELK1 induces c-fos expression. PMID:11274345  FOS
- ATF2: levels 0-1. ATF2 = activating transcription factor 2  VARIABLE: ATF2 phosphorylation level  AP-1 is a heterodimer comprised of bZIP transcription factors, typically c-Jun and JunD, along with members of the fos (usually c-Fos) and ATF (usually ATF2) families. All bZIP transcription factors contain leucine zippers that enable homo- and heterodimerisation, and AP-1 components are organised into Jun-Jun, Jun-Fos, or Jun-ATF dimers. JNK and p38 can both phosphorylate ATF2 at Thr69 and Ser71. PMID:11274345
- JUN: levels 0-1. JUN = jun proto-oncogene  VARIABLE: JUN phosphorylation level  AP-1 is a heterodimer comprised of bZIP transcription factors, typically c-Jun and JunD, along with members of the fos (usually c-Fos) and ATF (usually ATF2) families. All bZIP transcription factors contain leucine zippers that enable homo- and heterodimerisation, and AP-1 components are organised into Jun-Jun, Jun-Fos, or Jun-ATF dimers. JNK can phosphorylate the c-Jun trans-activating domain at Ser63 and Ser73. JNKs, but not the ERKs or p38s, binds c-Jun quite strongly. PMID:11274345
- MSK: levels 0-1. RPS6KA4 = ribosomal protein S6 kinase, 90kDa, polypeptide 4 RPS6KA5 = ribosomal protein S6 kinase, 90kDa, polypeptide 5  VARIABLE: MSK (any isoform) phosphorylation level  MSK1 and MSK2 are potently activated (by phosphorylation) in vivo by ERK1/2 and p38 but not JNK. MSK1 mediates the mitogen-stimulated phoshphorylation of CREB. PMID:15187187  Translocation of ERK into the nucleus activates the mitogen activated and stress-activated protein kinase 1 (MSK1), a histone H3 kinase that can relax chromatin, thus making it more transcriptionally accessible. This alteration in the chromatin state in

This is MAPK_large_HIF1 (GINsim logical model, repository ToonTalk/cancer-model-viewer).



Logical model representing MAPK cascades activation following EGFR, FGFR3, TGFBR and DNA damage stimuli.
Proliferation, Apoptosis and Growth arrest outputs (in blue) provide a readout of the contributions of the three main MAPK pathways (ERK, p38, JNK) to cell fate decision.
Input signals are emphasised in pink, whereas the reference MAPK are emphasised in lila. (part 1 of 2)